KCNIP3 (Homo sapiens): relations recorded in PhosphoSitePlus

KCNIP3 has its phosphorylation controlled by CSNK1A1 [PMID 12837631]; GRK2 [PMID 17102134].